EIF2S1 (Homo sapiens): relations recorded in Comparative Toxicogenomics Database
Gene-to-gene relations here were derived automatically, often by joining two papers through a shared chemical. They need not mean that one gene acts on the other.

EIF2S1 changes the state of EIF2AK2 [PMID 29486283].
EIF2S1 controls expression of ATG7 [PMID 30266318]; BECN1 [PMID 30266318]; DDIT3 [PMID 11691921, 21703327, 28986289]; HSPA5 [PMID 28986289]; KLF4 [PMID 29486283]; MYC [PMID 29486283]; POU5F1 [PMID 29486283]; SOX2 [PMID 29486283].
EIF2S1 has its expression controlled by FGF2 [PMID 37664457]; NOG [PMID 27188386].
EIF2S1 has its state changed by ABCB1 [PMID 15861398, 29486283]; ABCC1 [PMID 12018890, 23052202, 29486283]; ABCG2 [PMID 19232821, 29486283]; ADIPOQ [PMID 19081562, 27156127]; AKR1B1 [PMID 29486283, 37257577]; AKR1C3 [PMID 19010312, 20036328, 27156127]; AQP7 [PMID 11972053, 32406909]; AQP9 [PMID 11972053, 15336539, 16968895, 19100828, 19341753, 23563754 and 3 more]; AS3MT [PMID 28537708, 32406909]; BMP15 [PMID 22366471, 27156127]; BMP2 [PMID 23313114, 27156127]; CGA [PMID 19501113, 20378682, 22451503, 27156127]; CGB3 [PMID 8263139, 18191855, 19368227, 20130263, 22429990, 22461451 and 2 more]; CGB5 [PMID 8263139, 18191855, 19368227, 20130263, 22429990, 22461451 and 2 more]; CGB8 [PMID 8263139, 18191855, 19368227, 20130263, 22429990, 22461451 and 2 more]; COMT [PMID 15288375, 27156127]; CSF3 [PMID 22940758, 29486283]; CTSL [PMID 23968587, 32406909]; CYP19A1 [PMID 9435150, 16024248, 16030167, 16054388, 16569475, 21259292 and 4 more]; CYP1A1 [PMID 27156127, 31374317]; CYP2C19 [PMID 9714305, 27156127]; DDIT3 [PMID 25568320]; EIF2AK1 [PMID 3352609, 7622470, 7641700, 9930704, 10026192, 11432733 and 96 more]; EIF2AK2 [PMID 3352609, 7622470, 7641700, 9930704, 10026192, 11432733 and 92 more]; EIF2AK3 [PMID 3352609, 7622470, 7641700, 9930704, 10026192, 11432733 and 95 more].
EIF2S1 has its state changed by EPO [PMID 23690448]; ESR1 [PMID 16061840, 27156127]; ESRRA [PMID 20351196, 27156127]; FGF21 [PMID 29289645]; FGF8 [PMID 27156127]; FGF9 [PMID 22798350, 27156127]; FSHB [PMID 8263139, 17028438, 18535249, 19081562, 19501113, 22067323 and 12 more]; GDF9 [PMID 22366471, 27156127]; GSTO1 [PMID 16930657, 32406909]; HSD17B1 [PMID 16054388, 18855374, 27156127]; HSD17B12 [PMID 16166196, 17280614, 17641292, 27156127]; HSD17B2 [PMID 16054388, 27156127]; HSD17B4 [PMID 16054388, 27156127]; HSD17B7 [PMID 16054388, 27156127]; IGF1 [PMID 17656051, 19081562, 21239528, 21315524, 22798350, 23152920 and 2 more]; IGF2 [PMID 24055520, 27156127]; INS; LHB [PMID 8263139, 19394185, 23433069, 27156127]; MSI1 [PMID 29486283]; MYC [PMID 30266318]; NAMPT [PMID 23315983, 27156127]; NDRG1 [PMID 24532803]; NUS1 [PMID 33812996]; PNP [PMID 12928150, 19248796, 32406909]; PPP1R15A [PMID 22872678].
EIF2S1 has its state changed by PRL [PMID 2943108, 12650681, 27156127]; PTPN1 [PMID 28359145]; SFTPC; SIRT7 [PMID 24210820, 34272796]; SLC22A4 [PMID 29486283, 37453608]; SLC22A5 [PMID 29486283, 37453608]; SLC29A4 [PMID 29486283, 37453608]; SLC2A1 [PMID 17064664, 29486283]; SLC9A1 [PMID 29486283]; SLCO1B1 [PMID 16479312, 32406909]; SULT1E1 [PMID 27156127]; TGFB1 [PMID 18635743, 27156127]; TNF [PMID 16030167, 27156127, 27313093]; XBP1 [PMID 24053669, 25568320].
EIF2S1 is affected by 17beta-estradiol [PMID 16514628, 27156127, 31614463]; 2,3,7,8-tetrachlorodibenzodioxine [PMID 17942748, 19684285]; 2,3-dimethoxynaphthalene-1,4-dione [PMID 21703327]; 2,4-dichlorophenol [PMID 27853103]; 2-hydroxylinoleic acid [PMID 32397857]; 3-chloropropane-1,2-diol [PMID 33651226]; 4,4'-sulfonyldiphenol [PMID 34186270]; 4-hydroxyphenyl retinamide [PMID 20022965]; 4-phenylbutyric acid [PMID 20876807, 25295624, 27638906, 28063906, 33651226, 34520753 and 1 more]; 5-fluorouracil [PMID 29879413]; AICA ribonucleotide [PMID 22898769]; Alisol B [PMID 20197400]; Aloe emodin [PMID 22210228]; Arsenic Trioxide [PMID 22922937, 25258189, 27638049, 29486283, 34560123]; Aurin [PMID 25477506]; Bisphenol B [PMID 34186270]; Chitosamine [PMID 16324875, 19383982, 30602124, 33812996]; Copper [PMID 30911355]; D-penicillamine [PMID 22843330]; Delta(9)-tetrahydrocannabinol [PMID 31054322]; Dithiothreitol [PMID 30385349, 34244458]; GSK2656157 [PMID 32357311]; Glucosamine [PMID 16324875, 19383982, 30602124, 33812996]; Glucose [PMID 31022492]; Honokiol [PMID 34973135].
EIF2S1 is affected by L-BMAA [PMID 27748814]; N(alpha)-methyl-L-tryptophan [PMID 31054353]; N-acetyl-L-cysteine [PMID 15788408, 25568320, 27634458, 27816613, 30300626, 32506763]; N-benzyloxycarbonyl-L-leucyl-L-leucyl-L-leucinal [PMID 21090173, 22321511, 23684743, 25568320, 27638906, 28359145]; N-methyl-4-phenylpyridinium [PMID 24810058]; NORCANTHARIDIN [PMID 34272796]; Pendulone [PMID 35288263]; Resveratrol [PMID 17914584, 22898769, 23557933, 24224909]; S-(1,2-dichlorovinyl)-L-cysteine [PMID 33725128]; Sodium iodate [PMID 24053669]; Tenofovir [PMID 27041070]; acrolein [PMID 18951912, 34813903]; acrylamide [PMID 27634458, 33421551]; acrylonitrile [PMID 33132245]; afimoxifene [PMID 16514628]; aflatoxin B1 [PMID 22100608, 27153756]; all-trans-retinoic acid [PMID 16054129, 33167477]; amiodarone [PMID 25295624, 32651653, 34259586]; aristolochic acid A [PMID 22445861, 33212167]; arsenite(3-) [PMID 9545260, 10477262, 17553788, 22240577, 22872678, 23086926 and 6 more]; atorvastatin [PMID 20876807]; azoxystrobin [PMID 33512557]; benzo[a]pyrene diol epoxide I [PMID 19150397]; bilirubin IXalpha [PMID 20196124]; bisphenol A [PMID 29275510, 33431410, 34186270, 36670177].
EIF2S1 is affected by bisphenol F [PMID 33431410, 34186270]; boric acid [PMID 25425213, 27587023, 30196486]; bortezomib [PMID 16357177, 20022965, 21090173, 22262760]; bupropion [PMID 21354251]; cadmium atom [PMID 35301059, 37300854]; cadmium dichloride [PMID 20600546, 21809093, 33127495, 36731763]; calcitriol [PMID 16847355]; camptothecin [PMID 30266318]; cantharidin [PMID 35398186]; capsaicin [PMID 19139269]; carbamazepine [PMID 24752500]; carboplatin [PMID 29053414]; chelator [PMID 30911355]; chlorpyrifos [PMID 27993609]; chrysophanol [PMID 30300626]; cisplatin [PMID 26338418]; coumestrol [PMID 19167446]; cycloheximide [PMID 19684285]; dantrolene [PMID 23743301]; diclofenac [PMID 24752500, 27313093]; dihydrocapsaicin [PMID 19139269]; dihydroxyacetone [PMID 32506039]; disodium selenite [PMID 34520753]; dorsomorphin [PMID 22898769, 27188386]; doxorubicin [PMID 29486283].
EIF2S1 is affected by ethanol [PMID 24224909]; exendin-4 [PMID 30253173]; flavokawain B [PMID 30025493]; fulvestrant [PMID 16514628]; geraniol [PMID 30141137]; glutathione [PMID 30266318]; gold molecular entity [PMID 34973136]; homocysteine [PMID 22964297]; hydrogen peroxide [PMID 16324875, 24942733]; hydroquinone [PMID 24053669, 37148176]; ivermectin [PMID 32959892]; lead(II) chloride [PMID 25410796]; leflunomide [PMID 28988120]; linsidomine [PMID 21703327]; lipopolysaccharide [PMID 30794626, 31654708]; luteolin [PMID 32407927]; manganese(II) chloride [PMID 23764342]; metformin [PMID 36764371]; naloxone [PMID 26377394]; niclosamide [PMID 26917416]; ochratoxin A [PMID 33465424, 36587836]; oxycodone [PMID 26377394]; ozone [PMID 35430440]; p-Coumaric acid [PMID 29879413]; p-coumaric acid [PMID 29879413].
EIF2S1 is affected by paclitaxel [PMID 29053414, 34272796]; paraquat [PMID 28986289]; phenethyl isothiocyanate [PMID 27579538]; picoxystrobin [PMID 33512557]; piroxicam [PMID 21858171]; poly(I:C) [PMID 22240577, 25268112]; pyrazinecarboxamide [PMID 28063906]; quercetin [PMID 19017364, 21632981]; raloxifene hydrochloride [PMID 16514628]; ribonucleotide; rotenone [PMID 19233273, 27345029, 28359145, 30141137, 33137417]; salubrinal [PMID 21147958, 21809093, 23690448, 24932542, 25170120, 25950987 and 3 more]; sertraline [PMID 24865413]; silver molecular entity [PMID 29306025]; sodium arsenite [PMID 15788408, 16330322, 21911445, 23221991, 24106086, 24942733 and 4 more]; sulforaphane [PMID 22922937, 36670177]; testosterone enanthate [PMID 17440010]; thapsigargin [PMID 16324875, 17553788, 19233273, 20022965, 23576437, 23690448 and 15 more]; thiostrepton [PMID 22321511]; toosendanin [PMID 36801351]; tributylstannane [PMID 23743301]; triclocarban [PMID 30592132]; troglitazone [PMID 11834241]; tunicamycin [PMID 16357177, 17553788, 23741617, 24210820, 24224909, 24532803 and 14 more]; ursolic acid [PMID 24802810, 36587836].
EIF2S1 is affected by valproic acid [PMID 17963808, 23179753, 25979313, 26272509, 27188386]; vanillic acid [PMID 36764371]; zidovudine [PMID 27041070].
EIF2S1 is in a complex with ESR1; G3BP1; MSI1.